# Isoleucyl-tRNA synthetase, cytoplasmic (ILS1, YBL076C, UniProt P09436); also called Isoleucine--tRNA ligase, IleRS

Organism: Saccharomyces cerevisiae S288C
EC: 6.1.1.5
Location: Cytoplasm
General function: Involved in nucleotide binding
Specific function: ATP + L-isoleucine + tRNA(Ile) = AMP + diphosphate + L-isoleucyl-tRNA(Ile)

## Reactions
Adenosine triphosphate + tRNA(Ile) + L-Isoleucine => Adenosine monophosphate + Pyrophosphate + Ile-tRNA(Ile)

## Pathways
Valine, leucine and isoleucine biosynthesis (ec00290)

## Metabolites
L-Isoleucine; Adenosine monophosphate; Adenosine triphosphate; Pyrophosphate

## Gene Ontology
Component: cell part; intracellular part; cytoplasm
Function: nucleoside binding; purine nucleoside binding; adenyl nucleotide binding; isoleucine-tRNA ligase activity; adenyl ribonucleotide binding; ATP binding; ligase activity, forming carbon-oxygen bonds; ligase activity, forming aminoacyl-tRNA and related compounds; aminoacyl-tRNA ligase activity; catalytic activity; nucleotide binding; ligase activity; binding
Process: cellular macromolecule biosynthetic process; translation; isoleucyl-tRNA aminoacylation; metabolic process; cellular macromolecule metabolic process; macromolecule metabolic process; RNA metabolic process; ncRNA metabolic process; tRNA metabolic process; biosynthetic process; tRNA aminoacylation; tRNA aminoacylation for protein translation; macromolecule biosynthetic process

## References
PMID 2663194, PMID 3311074, PMID 7502586, PMID 7813418, PMID 14562106, PMID 17563356, PMID 18407956